Relations of Homo sapiens DNAAF6 in Comparative Toxicogenomics Database, through Pathway Commons

DNAAF6 is affected by Aflatoxin B2 alpha [PMID 30157460]; benzo[a]pyrene [PMID 27901495]; sodium arsenite [PMID 24570342].